MNXR166196: reaction in the MetaNetX namespace

Reaction: S-adenosyl-L-homocysteine (MNXM1102167) + H(+) (MNXM1) + (S)-norcodamine (MNXM747055) = S-adenosyl-L-methionine (MNXM1363767) + (S)-norreticuline (MNXM1371622)
Mass and charge balanced.
Compounds:
- S-adenosyl-L-homocysteine (MNXM1102167; chebi:57856), C14H20N6O5S, charge 0, SMILES NC1=NC=NC2=C1N=CN2[C@@H]1O[C@H](CSCC[C@H]([NH3+])C(=O)[O-])[C@@H](O)[C@H]1O
- H(+) (MNXM1; mnx:PROTON), H, charge 1, SMILES [H+]
- (S)-norcodamine (MNXM747055; chebi:143271), C19H24NO4, charge 1, SMILES COC1=CC2=C(C=C1O)[C@H](CC1=CC(OC)=C(OC)C=C1)[NH2+]CC2
- S-adenosyl-L-methionine (MNXM1363767; chebi:59789), C15H23N6O5S, charge 1, SMILES C[S+](CC[C@H]([NH3+])C(=O)[O-])C[C@H]1O[C@@H](N2C=NC3=C2N=CN=C3N)[C@H](O)[C@@H]1O
- (S)-norreticuline (MNXM1371622; chebi:143273), C18H22NO4, charge 1, SMILES COC1=CC2=C(C=C1O)[C@H](CC1=CC(O)=C(OC)C=C1)[NH2+]CC2

The same reaction in each source database:
- Rhea 22180: (S)-norreticuline + S-adenosyl-L-methionine = (S)-norcodamine + S-adenosyl-L-homocysteine + H(+)
